Epas1: innate immunity interactions
Curated in InnateDB. Organism: Mus musculus.

- Cdh5 interacts with Epas1 (physical association; Cdh5 dna). electrophoretic mobility supershift assay, endothelial cell, heart, PMID 17563748